Possible Homo sapiens genes, matched automatically to the figure's text: MVK, MVD, KLHL27

Caption: Library construction and visual selection based on-plate and 96 deep-well plate selections. A Lycopene accumulation pathway in E. coli by heterogenous MVA pathway. The whole pathway was divided to three modules: module ESE, the upstream MVA pathway; module MPMI, the downstream MVA pathway; module EBI, the lycopene synthesis pathway containing Erg20, CrtE, CrtB, and CrtI, In the module2, an RBS library and combinatorial constructs based on three plasmid backbones (with the pT7 promoter and the p15A origin, with pTrc promoter and p15A origin, or with pTrc promoter and pSC101) were employed to screen the optimal expression levels for the four genes MVK, PMK, MVD, and IDI to achieve the purpose of optimizing the lycopene metabolic flux. B On-plate and 96-deep-well plate visual selection of pHM-library. Each colony on the plate or 96-deep-well plate showed different colors indicating different lycopene accumulation
Paper: Optimizing the downstream MVA pathway using a combination optimization strategy to increase lycopene yield in Escherichia coli. Tao Cheng, et al. Microb Cell Fact. 2022;21:121. PMC9208136, F1
Pathway figure: Optimizing the downstream MVA pathway using a combination optimization strategy to increase lycopene yield in Escherichia coli
